# 5-aminolevulinate synthase, mitochondrial (HEM1, YDR232W, UniProt P09950); also called 5-aminolevulinic acid synthase, Delta-ALA synthase, Delta-aminolevulinate synthase

Organism: Saccharomyces cerevisiae S288C
EC: 2.3.1.37
Location: Mitochondrion matrix
General function: Involved in 5-aminolevulinate synthase activity
Specific function: Succinyl-CoA + glycine = 5-aminolevulinate + CoA + CO(2)

## Reactions
Glycine + hydron + Succinyl-CoA => 5-Aminolevulinic acid + Carbon dioxide + Coenzyme A

## Pathways
Biosynthesis of unsaturated fatty acids (docosanoyl) (PW002408); Biosynthesis of unsaturated fatty acids (tetracosanoyl-CoA) (PW002404); Glycine, serine and threonine metabolism (ec00260); Porphyrin and chlorophyll metabolism (ec00860)

## Metabolites
Glycine; Coenzyme A; 5-Aminolevulinic acid; Succinyl-CoA; hydron; Carbon dioxide

## Gene Ontology
Function: cofactor binding; pyridoxal phosphate binding; transferase activity, transferring acyl groups; transferase activity, transferring acyl groups other than amino-acyl groups; acyltransferase activity; N-acyltransferase activity; N-succinyltransferase activity; 5-aminolevulinate synthase activity; catalytic activity; transferase activity; binding; transferase activity, transferring nitrogenous groups
Process: cellular biosynthetic process; heterocycle biosynthetic process; tetrapyrrole biosynthetic process; metabolic process; biosynthetic process

## References
PMID 3516694, PMID 9169867, PMID 3321068, PMID 3023841, PMID 14562106